# Acyl-coenzyme A synthetase ACSM3, mitochondrial (ACSM3, UniProt Q53FZ2)

Organism: Homo sapiens
Cofactors: Magnesium
EC: 6.2.1.2

## Reactions catalysed
Valproic acid + Adenosine triphosphate + Coenzyme A => Valproic acid CoA + Adenosine monophosphate + Pyrophosphate

## Function
Has medium-chain fatty acid:CoA ligase activity with broad substrate specificity (in vitro). Acts on acids from C(4) to C(11) and on the corresponding 3-hydroxy- and 2,3- or 3,4-unsaturated acids (in vitro) (By similarity).